Complex: ALB-BCHE complex
Species: Homo sapiens
Database: CORUM
Description: Butyrylcholinesterase (BChE), an enzyme existing mainly as a glycosylated soluble tetramer, plays an important role in the metabolism of many drugs. Binding studies revealed that BChE interacts with a number of proteins in the human serum. Pull-down studies showed that probably all detected keratin and the immune system proteins bind non-specifically, while proteins, i.e., ApoA-I, clusterin, vitronectin, and serum albumin, seem to bind more specifically to BChE protein.
Functions: cholinesterase activity
Drugs: Tacrine was withdrawn from the market in 2013 due to its hepatotoxicity (PMID: 31311169).
Cell line: human blood serum
Purification: coimmunoprecipitation; mass spectrometry studies of complexes; pull down; western blot
Reference: PMID 34639003

Subunits (2):
- ALB (albumin): Albumin
- BCHE (butyrylcholinesterase): Cholinesterase
